Organism: Homo sapiens
Source: scConnect, family

Members (3):
- AXL, MERTK, TYRO3

Category: Type XI RTKs: TAM (TYRO3-, AXL- and MER-TK) receptor family